# POU2F3
Organism: Homo sapiens
Identifier: Q9UKI9
Protein name: POU domain, class 2, transcription factor 3

Regulation collected from pathway and interaction resources:
- Binding partners, no direction known: AHRR [KEGG]; CD40 [KEGG]; CD40LG [KEGG]; CYP1A1 [KEGG]; OLR1 [KEGG]; SCYL1 [KEGG]

Intercellular roles and location: intracellular